Phosphorylation of DEPTOR by SYK impairs its ability to associate with MTOR (Human).
GO-CAM causal activity model. Organism: Homo sapiens.
Gene products: AMBRA1, ATG14, BECN1, DEPTOR, MTOR, SYK, ULK1

Activities:
1. protein tyrosine kinase activity, enabled by SYK [direct assay: PMID 34634301]
   input: DEPTOR [PMID 34634301]
   part of: positive regulation of TORC1 signaling [PMID 34634301]
   directly negatively regulates (-) step 2 (DEPTOR protein serine/threonine kinase inhibitor activity) [direct assay: PMID 34634301]

2. protein serine/threonine kinase inhibitor activity, enabled by DEPTOR [direct assay: PMID 22017875, PMID 22017876]
   input: MTOR [PMID 22017875]
   occurs in: lysosomal membrane [PMID 25936805]
   part of: positive regulation of autophagy (part of negative regulation of TORC1 signaling) [PMID 22017875, PMID 22017876]
   directly negatively regulates (-) step 3 (MTOR protein serine/threonine kinase activity) [direct assay: PMID 22017875, PMID 22017876]

3. protein serine/threonine kinase activity, enabled by MTOR [direct assay: PMID 12087098, PMID 29750193]
   input: ULK1 [PMID 32561715]
   occurs in: lysosomal membrane [PMID 30956113]
   part of: TORC1 signaling (part of negative regulation of autophagy (part of cellular response to nutrient levels)) [PMID 12087098]
   directly negatively regulates (-) step 4 (ULK1 protein serine/threonine kinase activity) [direct assay: PMID 12087098, PMID 29750193]

4. protein serine/threonine kinase activity, enabled by ULK1 [direct assay: PMID 25891078]
   input: ATG14 [PMID 27046250]; AMBRA1 [PMID 20921139]; BECN1 [PMID 23685627]
   occurs in: omegasome membrane [PMID 22885598]
   part of: autophagosome assembly [PMID 28890335]